Chorismate biosynthesis in Haemophilus influenzae (strain ATCC 51907 / DSM 11121 / KW20 / Rd)

Class: Metabolic intermediate biosynthesis

Sub-pathway: chorismate from D-erythrose 4-phosphate and phosphoenolpyruvate
Step 1 of 7: Phospho-2-dehydro-3-deoxyheptonate aldolase, gene aroG (HI_1547), UniProt P44303, EC 2.5.1.54
  D-erythrose 4-phosphate + phosphoenolpyruvate + H2O = 7-phospho-2-dehydro-3-deoxy-D-arabino-heptonate + phosphate [RHEA:14717]
  Location: Cytoplasm
Step 2 of 7: 3-dehydroquinate synthase, gene aroB (HI_0208), UniProt P43879, EC 4.2.3.4
  7-phospho-2-dehydro-3-deoxy-D-arabino-heptonate = 3-dehydroquinate + phosphate [RHEA:21968]
  Cofactors: NAD(+), Co(2+), Zn(2+)
  Location: Cytoplasm
  Function: Catalyzes the conversion of 3-deoxy-D-arabino-heptulosonate 7-phosphate (DAHP) to dehydroquinate (DHQ).
  Evidence for the pathway: by sequence model
Step 3 of 7: 3-dehydroquinate dehydratase, gene aroQ (HI_0970), UniProt P43878, EC 4.2.1.10
  3-dehydroquinate = 3-dehydroshikimate + H2O [RHEA:21096]
Step 4 of 7: Shikimate dehydrogenase (NADP(+)), gene aroE (HI_0655), UniProt P43876, EC 1.1.1.25
  shikimate + NADP(+) = 3-dehydroshikimate + NADPH + H(+) [RHEA:17737]
  Evidence for the pathway: by sequence model
Step 5 of 7: Shikimate kinase, gene aroK (HI_0207), UniProt P43880, EC 2.7.1.71
  shikimate + ATP = 3-phosphoshikimate + ADP + H(+) [RHEA:13121]
  Cofactors: Mg(2+)
  Location: Cytoplasm
  Evidence for the pathway: by sequence model
Step 6 of 7: 3-phosphoshikimate 1-carboxyvinyltransferase, gene aroA (HI_1589), UniProt Q03421, EC 2.5.1.19
  3-phosphoshikimate + phosphoenolpyruvate => 5-O-(1-carboxyvinyl)-3-phosphoshikimate + phosphate [RHEA:21256]
  Location: Cytoplasm
  Function: Catalyzes the transfer of the enolpyruvyl moiety of phosphoenolpyruvate (PEP) to the 5-hydroxyl of shikimate-3-phosphate (S3P) to produce enolpyruvyl shikimate-3-phosphate and inorganic phosphate.
  Evidence for the pathway: by sequence model
Step 7 of 7: Chorismate synthase, gene aroC (HI_0196), UniProt P43875, EC 4.2.3.5
  5-O-(1-carboxyvinyl)-3-phosphoshikimate = chorismate + phosphate [RHEA:21020]
  Cofactors: FMNH2
  Evidence for the pathway: by sequence model
